MNXR193246: [histone H4]-lysine(20) N-trimethyltransferase

Reaction: a [histone H4]-L-lysine-20 (MNXM1089758) + 3 S-adenosyl-L-methionine (MNXM1363767) = a [histone H4] N6,N6,N6-trimethyl-L-lysine-20 (MNXM1089761) + 3 S-adenosyl-L-homocysteine (MNXM1102167) + 3 H(+) (MNXM1)
Mass and charge balanced.
Compounds:
- a [histone H4]-L-lysine-20 (MNXM1089758; metacycM:Histone-H4-K20), C6H13N2O*2, charge 1, SMILES [*]N[C@@H](CCCC[NH3+])C([*])=O
- S-adenosyl-L-methionine (MNXM1363767; chebi:59789), C15H23N6O5S, charge 1, SMILES C[S+](CC[C@H]([NH3+])C(=O)[O-])C[C@H]1O[C@@H](N2C=NC3=C2N=CN=C3N)[C@H](O)[C@@H]1O
- a [histone H4] N6,N6,N6-trimethyl-L-lysine-20 (MNXM1089761; metacycM:Histone-H4-K20m3), C9H19N2O*2, charge 1, SMILES [*]N[C@@H](CCCC[N+](C)(C)C)C([*])=O
- S-adenosyl-L-homocysteine (MNXM1102167; chebi:57856), C14H20N6O5S, charge 0, SMILES NC1=NC=NC2=C1N=CN2[C@@H]1O[C@H](CSCC[C@H]([NH3+])C(=O)[O-])[C@@H](O)[C@H]1O
- H(+) (MNXM1; mnx:PROTON), H, charge 1, SMILES [H+]
EC numbers: 2.1.1.372 ([histone H4]-lysine(20) N-trimethyltransferase)

The same reaction in each source database:
- MetaCyc RXN-21597: 3 S-adenosyl-L-methionine + a [histone H4]-L-lysine-20 => 3 S-adenosyl-L-homocysteine + a [histone H4] N6,N6,N6-trimethyl-L-lysine-20 + 3 H+
